Text mining of the figure suggests these Homo sapiens genes: RAD50, MRE11, RAD52, EXO1, PALB2, BRCA2, RAD51
Text mining of the figure suggests these Mus musculus genes: Rad50, Rad52, Exo1, Palb2, Brca1, Brca2, Rad51

Caption: The BRCA and RAD52 pathways of DNA double-strand break (DSB) repair. Various DNA lesions lead to DSBs that can be repaired by homologous recombination (HR) or single-strand annealing (SSA). A) In the HR pathway, after activation of the DNA damage response pathway, DNA ends are resected to expose 3’ single-stranded DNA (ssDNA) which become substrates for binding by RPA. BRCA2 or, in its absence, Rad52 can recruit Rad51 for loading onto ssDNA, displacing RPA, allowing for homology searching and strand invasion by the Rad51 nucleofilament. Subsequently, noncrossover or crossover ligation products are generated in the double-strand break repair (DSBR) pathway or only noncrossover products when synthesis-dependent strand-annealing (SDSA) is utilized. B) SSA requires repetitive sequences around the DSB. After resection, Rad52 mediates annealing of the exposed complementary sequences. After removal of the 3’-flaps, ligation leads to repair, with loss of the intervening sequence. *There is currently no clear evidence that 1-end DSBs or daughter-strand gaps are repaired by single-strand annealing.The left half of panel A is adapted by permission from Macmillan Publishers Ltd: Nature Reviews Molecular Cell Biology (), copyright 2006.
Paper: Molecular Pathways. Benjamin H. Lok, et al. Clin Cancer Res. ;18(23):6400-6406. PMC3513650, F1
Pathway figure: BRCA and RAD52 pathways of DNA double-strand break (DSB) repair
